Pivampicillin
KEGG drug group DG00518

Class:
  Antibacterial
  DG01710  beta-Lactam antibiotic
  DG01713  Penicillin skeleton group
  DG01480  Penicillin
  DG01780  Extended spectrum penicillin

Members:
  D08396  Pivampicillin (INN)
  D02508  Pivampicillin hydrochloride (USAN)
  D05520  Pivampicillin pamoate (USAN)
  D05521  Pivampicillin probenate (USAN)

Comment:
  ATC code: J01CA02
